Reaction: an apo-[c-type cytochrome] with reduced L-cysteine residues (MNXM167074) + H(+) (MNXM1) + Heme (MNXM78362) = Cytochromes-c (MNXM731582)
Mass and charge balanced.
Compounds:
- an apo-[c-type cytochrome] with reduced L-cysteine residues (MNXM167074; metacycM:Apocytochromes-c), C16H21N7O6S2*4, charge 0, SMILES [*]N[C@@H](CS)C(=O)N[C@@H]([*])C(=O)NC([*])C(=O)N[C@@H](CS)C(=O)N[C@@H](CC1=CNC=N1)C(=O)O[*]
- H(+) (MNXM1; mnx:PROTON), H, charge 1, SMILES [H+]
- Heme (MNXM78362; seedM:cpd00028), C34H30FeN4O4, charge -2, SMILES C=CC1=C(C)C2=N/C1=C\C1=C(C)C(CCC(=O)[O-])=C3/C=C4\N=C(/C=C5/C(C)=C(C=C)/C(=C/2)N5[Fe]N13)C(C)=C4CCC(=O)[O-]
- Cytochromes-c (MNXM731582; seedM:cpd26794), C50H52FeN11O10S2*4, charge -1, SMILES [*][NH2+][C@H]1CSC(C)C2=C3C=C4C(C)=C(C5=CC6=C(C)C(CCC(=O)[O-])=C7[CH+]C8=[N+]9C(=CC(=C2C)N3[Fe-2]9(N45)N67)C(C)=C8CCC(=O)[O-])C(C)SC[C@@H](C(=O)N[C@@H](CC2=CN=CN2)C(=O)O[*])NC(=O)C([*])NC(=O)[C@H]([*])NC1=O

The same reaction in each source database:
- ModelSEED: Cytochromes-c = Heme + Apocytochromes-c

Names: holocytochrome-c synthase; HOLOCYTOCHROME-C-SYNTHASE-RXN.c; cytochrome c heme-lyase; holocytochrome c synthetase; holocytochrome-c apocytochrome-c-lyase; holocytochrome-c apocytochrome-c-lyase (heme-forming)
EC numbers: 4.4.1.17 (holocytochrome-c synthase)
Source identifiers: ModelSEED rxn19899
MetaNetX MNXR175510
